2-Hydroxylamino-4,6-dinitrotoluene (cpd15099) in ModelSEED biochemistry

formula C7H7N3O5, charge 0, mass 213.0; SMILES Cc1c(NO)cc([N+](=O)[O-])cc1[N+](=O)[O-]; InChIKey KONVLHWTMAMGAA-UHFFFAOYSA-N

Synonyms: 2-HADNT

KEGG C16393; MetaCyc CPD-10447

Formed in:
- 2 NADH + 2 H+ + Trinitrotoluene => H2O + 2 NAD + 2-Hydroxylamino-4,6-dinitrotoluene (rxn07832, EC 1.-.-.-)
- 2 H+ + 2-NO-4,6-dinitrotoluene <=> 2-Hydroxylamino-4,6-dinitrotoluene (rxn25801)
Consumed in:
- 2-Hydroxylamino-4,6-dinitrotoluene <=> 2,4',6,6'-Tetranitro-2',4-azoxytoluene (rxn07827)
- 2-Hydroxylamino-4,6-dinitrotoluene <=> 4,4',6,6'-Tetranitro-2,2'-azoxytoluene (rxn07828)
- NADH + H+ + 2-Hydroxylamino-4,6-dinitrotoluene => H2O + NAD + 2-Amino-4,6-dinitrotoluene (rxn07833, EC 1.7.1.-)
- O2 + 2 4-Hydroxylamino-2,6-dinitrotoluene + 2 2-Hydroxylamino-4,6-dinitrotoluene => 4 H2O + 2 2,4',6,6'-Tetranitro-2',4-azoxytoluene (rxn11691)
- O2 + 4 2-Hydroxylamino-4,6-dinitrotoluene => 4 H2O + 2 4,4',6,6'-Tetranitro-2,2'-azoxytoluene (rxn11692)
- 2-Hydroxylamino-4,6-dinitrotoluene + UDP-GLUCOSE => UDP + H+ + 2-HADNT O-glucoside (rxn25802)
- 2 H+ + 2-Hydroxylamino-4,6-dinitrotoluene => H2O + 2-Amino-4,6-dinitrotoluene (rxn25803)
- 2-Hydroxylamino-4,6-dinitrotoluene + UDP-GLUCOSE => UDP + H+ + 2-HADNT C-glucoside (rxn25812)
- UDP-glucose + 2-Hydroxylamino-4,6-dinitrotoluene => UDP + H+ + 2-HADNT O-glucoside (rxn41146)
- 2-Hydroxylamino-4,6-dinitrotoluene + Acceptor <=> 2-NO-4,6-dinitrotoluene + Donor-H2 (rxn43749)
- UDP-glucose + 2-Hydroxylamino-4,6-dinitrotoluene => UDP + H+ + 2-HADNT C-glucoside (rxn45942)
- H+ + 2-Hydroxylamino-4,6-dinitrotoluene + Donor-H2 <=> H2O + 2-Amino-4,6-dinitrotoluene + Acceptor (rxn47525)